Organism: Methanosarcina barkeri (strain Fusaro / DSM 804)

Sub-pathway: coenzyme B and coenzyme M from coenzyme M-coenzyme B heterodisulfide
Step 1 of 1: Dihydromethanophenazine:CoB--CoM heterodisulfide reductase subunit D, gene hdrD (Mbar_A1599), UniProt P96797, EC 1.8.98.1
  methanophenazine + coenzyme B + coenzyme M = dihydromethanophenazine + coenzyme M-coenzyme B heterodisulfide [RHEA:18085]
  Cofactors: [4Fe-4S] cluster
  Evidence for the pathway: curator inference
Step 1 of 1: Dihydromethanophenazine:CoB--CoM heterodisulfide reductase subunit E, gene hdrE (Mbar_A1598), UniProt P96796, EC 1.8.98.1
  methanophenazine + coenzyme B + coenzyme M = dihydromethanophenazine + coenzyme M-coenzyme B heterodisulfide [RHEA:18085]
  Cofactors: heme b
  Location: Cell membrane; Multi-pass membrane protein
  Evidence for the pathway: curator inference

Pathway: coenzyme M-coenzyme B heterodisulfide reduction (cofactor metabolism) in Methanosarcina barkeri (strain Fusaro / DSM 804).
